EC 5.3.2.1: phenylpyruvate tautomerase (BRENDA) (part 2 of 2)
Reaction: keto-phenylpyruvate = enol-phenylpyruvate

Garai, J.; Lorand, T. Macrophage migration inhibitory factor (MIF) tautomerase inhibitors as potential novel anti-inflammatory agents: current developments (2009), Curr. Med. Chem., 16, 1091-1114.
Organisms: Homo sapiens
Natural substrates and products: keto-(4-hydroxyphenyl)pyruvate <=> enol-(4-hydroxyphenyl)pyruvate; keto-phenylpyruvate <=> enol-phenylpyruvate; the MIF protein is multifunctional, exhibiting besides its tautomerase activity, e.g. also L-dopachrome isomerase activity, EC 5.3.3.12, and thioredoxin-like function, or its cytokine function, overview
Substrates and products: the N-terminal Pro is essential for the tautomerase activity of MIF
Inhibitors (-): (1E,6E)-1,7-bis(4-hydroxyphenyl)hepta-1,6-diene-3,5-dione; (1E,6E)-1-(4-hydroxy-3-methoxyphenyl)-7-(4-hydroxyphenyl)hepta-1,6-diene-3,5-dione; (2E)-2-(2-methoxybenzylidene)cyclopentanone; (2E)-2-(3-methoxybenzylidene)cyclopentanone; (2E)-2-(4-bromobenzylidene)cyclopentanone; (2E)-2-(4-chlorobenzylidene)cyclopentanone; (2E)-2-(4-methoxybenzylidene)cyclohexanone; (2E)-2-(4-methoxybenzylidene)cyclopentanone; (2E)-2-(pyridin-2-ylmethylidene)-3,4-dihydronaphthalen-1(2H)-one; (2E)-2-(pyridin-3-ylmethylidene)-3,4-dihydronaphthalen-1(2H)-one; (2E)-2-(pyridin-4-ylmethylidene)-3,4-dihydronaphthalen-1(2H)-one; (2E)-2-benzylidene-3,4-dihydronaphthalen-1(2H)-one; (2E)-2-benzylidenecyclohexanone; (2E)-2-benzylidenecyclopentanone; (2E)-3-(3,4-dihydroxyphenyl)prop-2-enoic acid; (2E)-3-(3,4-dioxocyclohexa-1,5-dien-1-yl)prop-2-enoic acid; (2E,5E)-2,5-dibenzylidenecyclopentanone; (3Z)-3-[4-(dimethylamino)benzylidene]-7-hydroxy-2H-chromene-2,4(3H)-dione; (E)-2-fluoro-4-hydroxycinnamate (competitive inhibition); (E)-2-fluoro-cinnamate; (E)-2-fluorocinnamate; (E)-4-hydroxycinnamate; (E)-cinnamate; (R)-3-(4-hydroxyphenyl)-4,5-dihydro-5-isoxazole acetic acid methyl ester; (S)-3-(4-hydroxyphenyl)-4,5-dihydro-5-isoxazole acetic acid methyl ester; (S,R)-3-(4-hydroxyphenyl)-4,5-dihydro-5-isoxazole acetic acid methyl ester (i.e. ISO-I); (S,R)-3-phenyl-4,5-dihydro-5-isoxazole acetic acid methyl ester; (Z)-2-fluoro-4-hydroxycinnamate; (Z)-2-fluoro-cinnamate; (Z)-2-fluorocinnamate; (Z)-4-hydroxycinnamate; (Z)-cinnamate; 2,2-dimethylpropyl [3-(3-fluoro-4-hydroxyphenyl)-4,5-dihydro-1,2-oxazol-5-yl]acetate; 2,2-dimethylpropyl [3-(4-hydroxyphenyl)-4,5-dihydro-1,2-oxazol-5-yl]acetate; 2,4,6-trimethylphenyl [3-(4-hydroxyphenyl)-4,5-dihydro-1,2-oxazol-5-yl]acetate; 2,5-dibenzylidenecyclopentanone; 2-oxo-2-phenylethyl 7-hydroxy-2-oxo-2H-chromene-3-carboxylate; 2-oxo-4-phenylbut-3-ynoic acid (inhibition mechanism, overview); 2-propionylcyclohexanone; 2-[3,6-bis(diethylamino)-3H-xanthen-9-yl]-5-[(6-{[4-({[3-(4-hydroxyphenyl)-4,5-dihydro-1,2-oxazol-5-yl]acetyl}amino)butyl]amino}-6-oxohexyl)sulfamoyl]benzenesulfonic acid; 2-[3-(4-hydroxyphenyl)-4,5-dihydro-1,2-oxazol-5-yl]-N-(4-methoxyphenyl)acetamide; 3,4-dihydroxycyclohexa-2,5-diene-1-carboxylic acid; 3,4-dioxocyclohexa-1,5-diene-1-carboxylic acid; 3,6-dihydroxy-1-methyl-5-oxo-3,5-dihydro-2H-indolium; 3,6-dihydroxy-2-methyl-2,3-dihydro-5H-indol-5-one; 3,6-dihydroxy-5-oxo-3,5-dihydro-2H-indole-2-carboxylic acid; 3-(3,4-dihydroxyphenyl)-7-hydroxy-4H-chromen-4-one; 3-acetyl-7-hydroxy-2H-chromen-2-one; 3-hydroxy-acetaminophen; 3-hydroxybutyrate; 3-[4-(1,3-benzodioxol-5-yl)-1,3-thiazol-2-yl]-7-hydroxy-2H-chromen-2-one; 4-coumaric acid; 4-methoxyphenyl [3-(4-hydroxyphenyl)-4,5-dihydro-1,2-oxazol-5-yl]acetate; 4-tert-butylphenyl [3-(4-hydroxyphenyl)-4,5-dihydro-1,2-oxazol-5-yl]acetate; 6-hydroxy-2-methyl-5-oxo-3,5-dihydro-2H-indole-2-carboxylic acid; 7-hydroxy-2-oxo-2H-chromene-3-carbonitrile; 7-hydroxy-2-oxo-2H-chromene-3-carbothioamide; 7-hydroxy-3-(2-methyl-1,3-thiazol-4-yl)-2H-chromen-2-one; 7-hydroxy-3-(4-methyl-1,3-thiazol-2-yl)-2H-chromen-2-one; 7-hydroxy-3-(pyrazolo[1,5-a]pyridin-2-yl)-2H-chromen-2-one; 7-hydroxy-3-phenyl-2H-chromen-2-one; 7-hydroxy-3-[4-(2-oxo-2H-chromen-3-yl)-1,3-thiazol-2-yl]-2H-chromen-2-one; acetaminophen; acetoacetate; acetone; Acetylacetone; AVP-13546 (inhibits the tautomerase activity of MIF and reduces cytokine, including TNF-alpha, levels in vivo); boldine; butyl [3-(4-hydroxyphenyl)-4,5-dihydro-1,2-oxazol-5-yl]acetate; caffeate; carnosic acid; chlorogenic acid; coumarin; curcumin; cyclohexyl [3-(4-hydroxyphenyl)-4,5-dihydro-1,2-oxazol-5-yl]acetate; cyclohexylmethyl [3-(4-hydroxyphenyl)-4,5-dihydro-1,2-oxazol-5-yl]acetate; ethyl 3-(7-hydroxy-2-oxo-2H-chromen-3-yl)-3-oxopropanoate; ethyl 7-hydroxy-2-oxo-2H-chromene-3-carboxylate (inhibition mechanism, overview); ethyl acetoacetate; ethyl [3-(4-hydroxyphenyl)-4,5-dihydro-1,2-oxazol-5-yl]acetate; ferulic acid; iodoacetamide; methyl 6-hydroxy-2-methyl-5-oxo-3,5-dihydro-2H-indole-2-carboxylate
Inhibitors (-): methyl [3-(3-fluoro-4-hydroxyphenyl)-4,5-dihydro-1,2-oxazol-5-yl]acetate; there exist several classes of inhibitors that are active against MIF tautomerase activity, overview. No activity by (S,R)-3-(4-methoxyphenyl)-4,5-dihydro-5-isoxazole acetic acid methyl ester and isoxazole and its reduced derivative; N-(2,6-dimethyl-4-oxocyclohexa-2,5-dien-1-yl)acetamide; N-(3,4-dimethoxyphenyl)acetamide; N-(3,5-dimethyl-4-oxocyclohexa-2,5-dien-1-yl)acetamide; N-(3-methyl-4-oxocyclohexa-2,5-dien-1-yl)acetamide; N-(4-aminobutyl)-2-[3-(4-hydroxyphenyl)-4,5-dihydro-1,2-oxazol-5-yl]acetamide; N-(4-hydroxy-3-methoxycyclohexa-2,5-dien-1-yl)acetamide; N-(4-hydroxy-3-methoxyphenyl)acetamide; N-acetyl-3-hydroxy-4-benzoquinone imine; N-acetyl-4-benzoquinone imine; N-cyclohexyl-2-[3-(4-hydroxyphenyl)-4,5-dihydro-1,2-oxazol-5-yl]acetamide; NEM; phenyl [3-(4-hydroxyphenyl)-4,5-dihydro-1,2-oxazol-5-yl]acetate; phloretin; propan-2-yl [3-(4-hydroxyphenyl)-4,5-dihydro-1,2-oxazol-5-yl]acetate; propyl [3-(4-hydroxyphenyl)-4,5-dihydro-1,2-oxazol-5-yl]acetate; resveratrol; rosmarinic acid; tert-butyl [4-({[3-(4-hydroxyphenyl)-4,5-dihydro-1,2-oxazol-5-yl]acetyl}amino)butyl]carbamate; umbelliferone; VGX-1027
IC50: 0.000038 mM for 3-(3,4-dihydroxyphenyl)-7-hydroxy-4H-chromen-4-one; 0.00028 mM for 7-hydroxy-3-[4-(2-oxo-2H-chromen-3-yl)-1,3-thiazol-2-yl]-2H-chromen-2-one; 0.00047 mM for 7-hydroxy-3-phenyl-2H-chromen-2-one; 0.0005 mM for 7-hydroxy-3-(pyrazolo[1,5-a]pyridin-2-yl)-2H-chromen-2-one; 0.00055 mM for 7-hydroxy-2-oxo-2H-chromene-3-carbothioamide; 0.0007 mM for N-acetyl-3-hydroxy-4-benzoquinone imine; 0.0013 mM for AVP-13546; 0.0015 mM for (E)-4-hydroxycinnamate; 0.0015 mM for 3-[4-(1,3-benzodioxol-5-yl)-1,3-thiazol-2-yl]-7-hydroxy-2H-chromen-2-one; 0.0016 mM for 2-oxo-2-phenylethyl 7-hydroxy-2-oxo-2H-chromene-3-carboxylate; 0.00161 mM for 2,5-dibenzylidenecyclopentanone; 0.0021 mM for 7-hydroxy-3-(2-methyl-1,3-thiazol-4-yl)-2H-chromen-2-one; 0.0026 mM for (E)-2-fluoro-4-hydroxycinnamate; 0.0029 mM for 7-hydroxy-2-oxo-2H-chromene-3-carbonitrile; 0.0031 mM for 7-hydroxy-3-(4-methyl-1,3-thiazol-2-yl)-2H-chromen-2-one; 0.0043 mM for 3-acetyl-7-hydroxy-2H-chromen-2-one; 0.0058 mM for ethyl 3-(7-hydroxy-2-oxo-2H-chromen-3-yl)-3-oxopropanoate; 0.0062 mM for (3Z)-3-[4-(dimethylamino)benzylidene]-7-hydroxy-2H-chromene-2,4(3H)-dione; 0.007 mM for (R)-3-(4-hydroxyphenyl)-4,5-dihydro-5-isoxazole acetic acid methyl ester; 0.0074 mM for ethyl 7-hydroxy-2-oxo-2H-chromene-3-carboxylate; 0.013 mM for (S)-3-(4-hydroxyphenyl)-4,5-dihydro-5-isoxazole acetic acid methyl ester; 0.04 mM for N-acetyl-4-benzoquinone imine; 0.073 mM for (E)-2-fluoro-cinnamate; 0.073 mM for (E)-2-fluorocinnamate; 0.21 mM for (Z)-4-hydroxycinnamate; 0.48 mM for (Z)-2-fluoro-4-hydroxycinnamate; 0.5 mM for 3-hydroxy-acetaminophen; 2.33 mM for (Z)-2-fluorocinnamate; 2.33 mM for (Z)-2-fluoro-cinnamate; 10 mM for acetaminophen
Function: malfunction (MIF expression contributes to cell proliferation, invasiveness and neo-angiogenesis of neuroblastoma, gastric, hepatocellularbladder, and breast carcinomas. MIF takes part in the pathogenesis of Alzheimer's disease and multiple sklerosis); physiological function (MIF plays an essential role in both, innate and adaptive immune response. It is implicated in tumor growth and angiogenesis, an exerts an antagonistic effect against glucocorticoid immunosuppressive action, and shows glucorticoid overriding activity)
Expression: up-regulated (MIF expression is upregulated by cytokines, TNF-alpha and interleukin-I, and by bacterial endotoxins, such as lipopolysaccharides, and exotoxins)
Source tissue: endothelial cell; eosinophil; macrophage; pituitary gland (corticotrop cells)
Subunits: trimer (the tertiary structure is stabilized by hydrogen bonds and a hydrophobic core, three beta-sheets and six alpha-helices surround a traversing channel with dominant positive charge in the middle of the trimer, structure, overview. The enzyme contains a Cys-Xaa-Xaa-Cys motif required for oxido-reductase activity and MIF-like activities like glucorticoid overriding and cell proliferation)
Names used: macrophage migration inhibitory factor tautomerase; MIF tautomerase

Baas, B.J.; Zandvoort, E.; Wasiel, A.A.; Quax, W.J.; Poelarends, G.J. Characterization of a newly identified mycobacterial tautomerase with promiscuous dehalogenase and hydratase activities reveals a functional link to a recently diverged cis-3-chloroacrylic acid dehalogenase (2011), Biochemistry, 50, 2889-2899.
Organisms: Mycolicibacterium smegmatis, Mycolicibacterium smegmatis mc(2)155
Substrates and products: (4-hydroxyphenyl)enolpyruvate -> (4-hydroxyphenyl)pyruvate [Mycolicibacterium smegmatis, Mycolicibacterium smegmatis mc(2)155]; 2-oxo-3-pentynoate -> acetopyruvate + ? (at pH 6.5, CCH2 exhibits hydratase activity and converts 2-oxo-3-pentynoate to acetopyruvate) [Mycolicibacterium smegmatis, Mycolicibacterium smegmatis mc(2)155]; cis-3-chloroacrylate -> malonate semialdehyde + HCl (the reaction is performed by cis-CAAD) [Mycolicibacterium smegmatis, Mycolicibacterium smegmatis mc(2)155]; CCH2 functions as an efficient PPT and exhibits low-level promiscuous dehalogenase activity, processing both cis- and trans-3-chloroacrylic acid [Mycolicibacterium smegmatis, Mycolicibacterium smegmatis mc(2)155]; phenylenolpyruvate -> phenylpyruvate [Mycolicibacterium smegmatis, Mycolicibacterium smegmatis mc(2)155]; trans-3-chloroacrylate -> malonate semialdehyde + HCl (the reaction is performed by CAAD) [Mycolicibacterium smegmatis]
Inhibitors (-): 2-Oxo-3-pentynoate (at pH 8.5, CCH2 is inactivated by 2-oxo-3-pentynoate due to the covalent modification of Pro-1) [Mycolicibacterium smegmatis]
KM: 0.11 mM for phenylenolpyruvate (wild type enzyme cis-CAAD, in 10 mM Na2HPO4 buffer, pH 7.3, at 22°C) [Mycolicibacterium smegmatis]; 0.152 mM for cis-3-chloroacrylate (wild type enzyme cis-CAAD, in 10 mM Na2HPO4 buffer, pH 7.3, at 22°C) [Mycolicibacterium smegmatis]; 0.25 mM for phenylenolpyruvate (mutant enzyme CCH2-P1A, in 10 mM Na2HPO4 buffer, pH 7.3, at 22°C) [Mycolicibacterium smegmatis]; 0.79 mM for (4-hydroxyphenyl)enolpyruvate (wild type enzyme CCH2-P1A, in 10 mM Na2HPO4 buffer, pH 7.3, at 22°C) [Mycolicibacterium smegmatis]; 0.89 mM for (4-hydroxyphenyl)enolpyruvate (wild type enzyme CCH2, in 10 mM Na2HPO4 buffer, pH 7.3, at 22°C) [Mycolicibacterium smegmatis]; 3.5 mM for phenylenolpyruvate (wild type enzyme CCH2, in 10 mM Na2HPO4 buffer, pH 7.3, at 22°C) [Mycolicibacterium smegmatis]; 96 mM for trans-3-chloroacrylate (wild type enzyme CCH2, in in 50 mM Tris-SO4 buffer (pH 8.0), at 22°C) [Mycolicibacterium smegmatis]
kcat: 0.0004 s-1 for trans-3-chloroacrylate (wild type enzyme CCH2, in in 50 mM Tris-SO4 buffer (pH 8.0), at 22°C) [Mycolicibacterium smegmatis]; 0.2 s-1 for (4-hydroxyphenyl)enolpyruvate (wild type enzyme CCH2-P1A, in 10 mM Na2HPO4 buffer, pH 7.3, at 22°C) [Mycolicibacterium smegmatis]; 0.2 s-1 for phenylenolpyruvate (wild type enzyme cis-CAAD, in 10 mM Na2HPO4 buffer, pH 7.3, at 22°C) [Mycolicibacterium smegmatis]; 0.8 s-1 for phenylenolpyruvate (mutant enzyme CCH2-P1A, in 10 mM Na2HPO4 buffer, pH 7.3, at 22°C) [Mycolicibacterium smegmatis]; 3.2 s-1 for (4-hydroxyphenyl)enolpyruvate (wild type enzyme CCH2, in 10 mM Na2HPO4 buffer, pH 7.3, at 22°C) [Mycolicibacterium smegmatis]; 4.6 s-1 for cis-3-chloroacrylate (wild type enzyme cis-CAAD, in 10 mM Na2HPO4 buffer, pH 7.3, at 22°C) [Mycolicibacterium smegmatis]; 34 s-1 for phenylenolpyruvate (wild type enzyme CCH2, in 10 mM Na2HPO4 buffer, pH 7.3, at 22°C) [Mycolicibacterium smegmatis]
kcat/KM: 1.6 mM-1 s-1 for cis-3-chloroacrylate (wild type enzyme CCH2, in in 50 mM Tris-SO4 buffer (pH 8.0), at 22°C) [Mycolicibacterium smegmatis]; 1.8 mM-1 s-1 for phenylenolpyruvate (wild type enzyme cis-CAAD, in 10 mM Na2HPO4 buffer, pH 7.3, at 22°C) [Mycolicibacterium smegmatis]; 2.5 mM-1 s-1 for (4-hydroxyphenyl)enolpyruvate (wild type enzyme CCH2-P1A, in 10 mM Na2HPO4 buffer, pH 7.3, at 22°C) [Mycolicibacterium smegmatis]; 3.3 mM-1 s-1 for phenylenolpyruvate (mutant enzyme CCH2-P1A, in 10 mM Na2HPO4 buffer, pH 7.3, at 22°C) [Mycolicibacterium smegmatis]; 3.5 mM-1 s-1 for (4-hydroxyphenyl)enolpyruvate (wild type enzyme CCH2, in 10 mM Na2HPO4 buffer, pH 7.3, at 22°C) [Mycolicibacterium smegmatis]; 4 mM-1 s-1 for trans-3-chloroacrylate (wild type enzyme CCH2, in in 50 mM Tris-SO4 buffer (pH 8.0), at 22°C) [Mycolicibacterium smegmatis]; 9.8 mM-1 s-1 for phenylenolpyruvate (wild type enzyme CCH2, in 10 mM Na2HPO4 buffer, pH 7.3, at 22°C) [Mycolicibacterium smegmatis]; 30 mM-1 s-1 for cis-3-chloroacrylate (wild type enzyme cis-CAAD, in 10 mM Na2HPO4 buffer, pH 7.3, at 22°C) [Mycolicibacterium smegmatis]
Variants: P1A (for phenylenolpyruvate, the P1A mutant shows a 41fold decrease in kcat and a 14fold decrease in Km, resulting in an about 3fold decrease in kcat/Km. For (4-hydroxyphenyl)enolpyruvate, the P1A mutant shows a 16fold decrease in kcat, whereas the Km is not significantly affected, resulting in a 16fold decrease in kcat/Km. The P1A mutant has no detectable dehalogenase activity toward cis-3-chloroacrylate and trans-3-chloroacrylate, and no detectable activity toward 2-oxo-3-pentynoate (at pH 7.3)) [Mycolicibacterium smegmatis]
Subunits: homotrimer (3 * 16093, electrospray ionization mass spectrometry) [Mycolicibacterium smegmatis]; homotrimer (3 * 16223, calculated from amino acid sequence) [Mycolicibacterium smegmatis]
Molecular weight: 16093 Da (3 * 16093, electrospray ionization mass spectrometry) [Mycolicibacterium smegmatis]; 16223 Da (3 * 16223, calculated from amino acid sequence) [Mycolicibacterium smegmatis]; 48000 Da (gel filtration) [Mycolicibacterium smegmatis]
Cloning: expressed in Escherichia coli BL21(DE3) cells [Mycolicibacterium smegmatis]
Purification: Ni-Sepharose column chromatography [Mycolicibacterium smegmatis]
Names used: CaaD [Mycolicibacterium smegmatis]; CCH2 [Mycolicibacterium smegmatis]; cis-3-chloroacrylic acid dehalogenase [Mycolicibacterium smegmatis]; cis-CaaD [Mycolicibacterium smegmatis]; phenyl(enol)pyruvate tautomerase [Mycolicibacterium smegmatis]; PPT [Mycolicibacterium smegmatis]; trans-3-chloroacrylic acid dehalogenase [Mycolicibacterium smegmatis]

Cho, Y.; Crichlow, G.V.; Vermeire, J.J.; Leng, L.; Du, X.; Hodsdon, M.E.; Bucala, R.; Cappello, M.; Gross, M.; Gaeta, F.; Johnson, K.; Lolis, E.J. Allosteric inhibition of macrophage migration inhibitory factor revealed by ibudilast (2010), Proc. Natl. Acad. Sci. USA, 107, 11313-11318.
Organisms: Homo sapiens
Substrates and products: enol-(p-hydroxyphenyl)pyruvate -> keto-(p-hydroxyphenyl)pyruvate
Inhibitors (-): (S,R)-3-(4-hydroxyphenyl)-4,5-dihydro-5-isoxazole acetic acid methyl ester; AV1013 (noncompetitive inhibitor of the p-hydroxyphenylpyruvate tautomerase activity of MIF); AV411 (ibudilast, i.e. 3-isobutyryl-2-isopropylpyrazolo-[1,5-a]pyridine, noncompetitive inhibitor of the p-hydroxyphenylpyruvate tautomerase activity of MIF)
Ki: 0.0241 mM for (S,R)-3-(4-hydroxyphenyl)-4,5-dihydro-5-isoxazole acetic acid methyl ester (pH and temperature not specified in the publication); 0.0749 mM for AV411 (pH and temperature not specified in the publication); 0.309 mM for AV1013 (pH and temperature not specified in the publication)
Crystal structure: MIF is cocrystallized with the R-isomer of AV1013 alone and with the substrate enol-(p-hydroxyphenyl)pyruvate
Names used: Macrophage migration inhibitory factor; MIF